EC 1.13.11.72: 2-hydroxyethylphosphonate dioxygenase

Reaction catalysed:
- 2-hydroxyethylphosphonate + O2 = hydroxymethylphosphonate + formate + H(+)
Other names: HEPD
Comments:
- Isolated from some bacteria including Streptomyces hygroscopicus and Streptomyces viridochromogenes.
- The pro-R hydrogen at C-2 of the ethyl group is retained by the formate ion.
- Any stereochemistry at C-1 of the ethyl group is lost.
- One atom from dioxygen is present in each product.
- Involved in phosphinothricin biosynthesis.
Class: Oxidoreductases (EC 1.-.-.-) > Acting on single donors with incorporation of molecular oxygen (oxygenases). The oxygen incorporated need not be derived from O2 (EC 1.13.-.-) > With incorporation of two atoms of oxygen (EC 1.13.11.-)
Rhea reactions: 2-hydroxyethylphosphonate + O2 = hydroxymethylphosphonate + formate + H(+) (RHEA:34791)
Cofactors recorded on its proteins: Fe(2+) (1)
Pathways recorded on its proteins:
- Secondary metabolite biosynthesis; bialaphos biosynthesis (1)

Swiss-Prot proteins (1 in 1 organisms):
- Streptomyces viridochromogenes (strain DSM 40736 / JCM 4977 / BCRC 1201 / Tue 494): hepD (Q5IW40)
